# References for Hydrazide-linked Pyridine-Artificial Proton Channel (HP-APC) Family (TC 1.D.270)

Xu, J., Y. Chen, J. Wang, W. Chang, J. Shen, and H. Zeng. (2025). A Molecular Staircase Built from Hydrazide-Linked Pyridines as an Artificial Proton Channel. Angew Chem Int Ed Engl e202510092. [Epub: Ahead of Print]